Reaction: butirosin B (MNXM10838) + 5-oxo-L-proline (MNXM722719) = gamma-L-glutamyl-butirosin B (MNXM11634)
Mass and charge balanced.
Compounds:
- butirosin B (MNXM10838; chebi:65085), C21H45N5O12, charge 4, SMILES [NH3+]CC[C@H](O)C(=O)N[C@@H]1C[C@H]([NH3+])[C@@H](O[C@H]2O[C@H](C[NH3+])[C@@H](O)[C@H](O)[C@H]2[NH3+])[C@H](O[C@@H]2O[C@H](CO)[C@@H](O)[C@H]2O)[C@H]1O
- 5-oxo-L-proline (MNXM722719; chebi:58402), C5H6NO3, charge -1, SMILES O=C1CC[C@@H](C(=O)[O-])N1
- gamma-L-glutamyl-butirosin B (MNXM11634; chebi:65086), C26H51N6O15, charge 3, SMILES [NH3+]C[C@H]1O[C@H](O[C@H]2[C@H](O[C@@H]3O[C@H](CO)[C@@H](O)[C@H]3O)[C@@H](O)[C@H](NC(=O)[C@@H](O)CCNC(=O)CC[C@H]([NH3+])C(=O)[O-])C[C@@H]2[NH3+])[C@H]([NH3+])[C@@H](O)[C@@H]1O

The same reaction in each source database:
- KEGG: gamma-L-Glutamyl-butirosin B <=> Butirosin B + 5-Oxoproline
- MetaCyc: gamma-L-glutamyl-butirosin B => butirosin B + 5-oxo-L-proline
- Rhea: gamma-L-glutamyl-butirosin B = butirosin B + 5-oxo-L-proline
- ModelSEED: gamma-L-Glutamyl-butirosin B = 5-Oxoproline + Butirosin B

Names: gamma-L-glutamyl-butirosin-B gamma-glutamyl cyclotransferase (5-oxoproline-forming); gamma-L-glutamyl-butirosin-B gamma-glutamyltransferase (cyclizing); 4-glutamyl-(S)-2-hydroxy-4-aminobutanoyl-ribostamycin lyase; R08910; gamma-L-glutamyl-butirosin B gamma-glutamyl cyclotransferase; gamma-L-glutamyl-butirosin-B gamma-glutamyl cyclotransferase (5-oxoproline producing)
EC numbers: 2.3.2.-; 4.3.2.-; 4.3.2.6 (gamma-L-glutamyl-butirosin B gamma-glutamyl cyclotransferase)
Source identifiers: KEGG R08910, MetaCyc RXN-13218, Rhea 33995, ModelSEED rxn15864
MetaNetX MNXR139651
